Caption: C24-methylation pathway of 26-fluorolanosterol (26-FL) (47) with TbSMT. Adapted from [].
Paper: Synthesis and Biological Activity of Sterol 14α-Demethylase and Sterol C24-Methyltransferase Inhibitors. David J. Leaver. Molecules. 2018 Jul;23(7):1753. PMC6099924, F21
Pathway figure: C24-methylation pathway of 26-fluorolanosterol (26-FL) (47) with TbSMT
